HDAC10 (Homo sapiens): relations recorded in Comparative Toxicogenomics Database
This database curates links between chemicals and genes. Its gene-to-gene pairs are inferred by rule, often only because both genes are linked to the same chemical, so the cited papers may not show a direct effect.

HDAC10 has its expression controlled by INS [PMID 28628672].
HDAC10 is affected by 3-isobutyl-1-methyl-7H-xanthine [PMID 28628672]; 4,4'-sulfonyldiphenol [PMID 28628672, 31601247]; CGP 52608 [PMID 28238834]; benzo[a]pyrene [PMID 27901495]; bisphenol A [PMID 28628672]; bortezomib [PMID 20977926]; butanal [PMID 26079696]; dexamethasone [PMID 28628672]; diethylstilbestrol [PMID 32088792]; indometacin [PMID 28628672]; lead(0) [PMID 19921347]; methotrexate [PMID 24449571]; ozone [PMID 35430440]; polychlorobiphenyl [PMID 21334430]; rotenone [PMID 29955902]; sodium arsenite [PMID 32844245]; sunitinib [PMID 31533062]; titanium dioxide [PMID 33064449]; triclosan [PMID 30510588].
HDAC10 is in a complex with RORA.